# CMAHP
Organism: Homo sapiens
Identifier: Q9Y471
Protein name: Inactive cytidine monophosphate-N-acetylneuraminic acid hydroxylase

Regulation collected from pathway and interaction resources:
- FOXP3 (Forkhead box protein P3) regulates transcription of CMAHP [HTRIdb; PMID 20554955]

Intercellular roles and location: intracellular